DDRGK1: pathway-derived functional interactions
Reactome functional interaction network. Organism: Homo sapiens.

- DDRGK1 is acted on by [expression control] CEBPB.